Reduced flavoprotein (cpd12238) in ModelSEED biochemistry

KEGG C03024

Formed in:
- H2O + Formate + Estrone + Oxidized flavoprotein <=> O2 + 19-Oxoandrostendione + Reduced flavoprotein (rxn11956, EC 1.14.14.1)
- H2O + Formate + Estradiol + Oxidized flavoprotein <=> O2 + Reduced flavoprotein + 19-Oxotestosterone (rxn11975, EC 1.14.14.1)
- H2O + Formaldehyde + Morphine + Oxidized flavoprotein <=> O2 + Codeine + Reduced flavoprotein (rxn11992, EC 1.14.14.1)
- NADPH + H+ + Oxidized flavoprotein <=> NADP + Reduced flavoprotein (rxn12190, EC 1.6.2.4)
Consumed in:
- O2 + Testosterone + Reduced flavoprotein <=> H2O + 7alpha-Hydroxytestosterone + Oxidized flavoprotein (rxn06176, EC 1.14.14.1)
- O2 + Melatonin + Reduced flavoprotein <=> H2O + 6-Hydroxymelatonin + Oxidized flavoprotein (rxn06427, EC 1.14.14.1)
- O2 + Carboxylic acid + Reduced flavoprotein <=> H2O + Oxidized flavoprotein + alpha-Hydroxy fatty acid (rxn06596, EC 1.14.14.1)
- O2 + RH + Reduced flavoprotein <=> H2O + ROH + Oxidized flavoprotein (rxn06597, EC 1.14.14.1)
- O2 + Androstenedione + Reduced flavoprotein <=> H2O + 19-Hydroxyandrostenedione + Oxidized flavoprotein (rxn11954, EC 1.14.14.1, 1.14.14.14)
- O2 + Testosterone + Reduced flavoprotein <=> H2O + 19-Hydroxytestosterone + Oxidized flavoprotein (rxn11958, EC 1.14.14.1)
- O2 + 19-Hydroxyandrostenedione + Reduced flavoprotein <=> 2 H2O + 19-Oxoandrostendione + Oxidized flavoprotein (rxn12000, EC 1.14.14.1)
- O2 + 19-Hydroxytestosterone + Reduced flavoprotein <=> 2 H2O + Oxidized flavoprotein + 19-Oxotestosterone (rxn12001, EC 1.14.14.1)
- O2 + Tegafur + Reduced flavoprotein <=> H2O + 5-FU + Oxidized flavoprotein + Succindialdehyde (rxn12024, EC 1.14.14.1)
- 2 O2 + 2 Reduced flavoprotein + Irinotecan <=> 2 H2O + 2 Oxidized flavoprotein + NPC + Glutaral (rxn12029, EC 1.14.14.1)
- O2 + Codeine + Reduced flavoprotein <=> H2O + Formaldehyde + Oxidized flavoprotein + Norcodeine (rxn12031, EC 1.14.14.1)
- O2 + Morphine + Reduced flavoprotein <=> H2O + Formaldehyde + Normorphine + Oxidized flavoprotein (rxn12032, EC 1.14.14.1)
- O2 + DNTP + Reduced flavoprotein <=> H2O + S + Paraoxon + Oxidized flavoprotein (rxn13961, EC 1.14.14.1)
- O2 + Reduced flavoprotein + Typhasterol <=> H2O + Oxidized flavoprotein + 7-Oxatyphasterol (rxn14110, EC 1.14.14.-)
- O2 + Reduced flavoprotein + Teasterone <=> H2O + Oxidized flavoprotein + 7-Oxateasterone (rxn14166, EC 1.14.14.-)
- O2 + Androstenedione + Reduced flavoprotein <=> H2O + 7alpha-Hydroxyandrostenedione + Oxidized flavoprotein (rxn14289, EC 1.14.14.1)
- O2 + Carboxylic acid + Reduced flavoprotein <=> H2O + Oxidized flavoprotein + omega-Hydroxy fatty acid (rxn14317, EC 1.14.15.3)
- O2 + Geraniol + Reduced flavoprotein <=> H2O + Oxidized flavoprotein + 8-Hydroxygeraniol (rxn14390, EC 1.14.13.152)
- O2 + Reduced flavoprotein + Isopentenyl-ATP <=> H2O + Oxidized flavoprotein + trans-Zeatin riboside triphosphate (rxn15712)
- O2 + Reduced flavoprotein + Isopentenyl-ADP <=> H2O + Oxidized flavoprotein + trans-Zeatin riboside diphosphate (rxn15713)
- O2 + Isopentenyl-AMP + Reduced flavoprotein <=> H2O + Oxidized flavoprotein + trans-Zeatin riboside monophosphate (rxn15714)
- O2 + Reduced flavoprotein + Isopentenyl adenosine <=> H2O + Oxidized flavoprotein + trans-Zeatin riboside (rxn15715)
- O2 + N6-Dimethylallyladenine + Reduced flavoprotein <=> H2O + Zeatin + Oxidized flavoprotein (rxn15716)
- O2 + Reduced flavoprotein + Fatty acid <=> H2O + Oxidized flavoprotein + omega-Hydroxy fatty acid (rxn39290)
- O2 + Reduced flavoprotein + Fatty acid <=> H2O + Oxidized flavoprotein + alpha-Hydroxy fatty acid (rxn39445)
- O2 + Reduced flavoprotein + 6-Deoxocastasterone <=> H2O + Oxidized flavoprotein + 6alpha-Hydroxy-castasterone (rxn39808)
- O2 + Reduced flavoprotein + 6alpha-Hydroxy-castasterone <=> 2 H2O + Oxidized flavoprotein + Castasterone (rxn39809)
- 2 O2 + 2 Reduced flavoprotein + 6-Deoxoteasterone <=> 3 H2O + 2 Oxidized flavoprotein + Teasterone (rxn39810)
- 2 O2 + 2 Reduced flavoprotein + 3-Dehydro-6-deoxoteasterone <=> 3 H2O + 2 Oxidized flavoprotein + 3-Dehydroteasterone (rxn39811)
- 2 O2 + 2 Reduced flavoprotein + 6-Deoxotyphasterol <=> 3 H2O + 2 Oxidized flavoprotein + Typhasterol (rxn39812)
- 3 O2 + Testosterone + 3 Reduced flavoprotein <=> 4 H2O + Formate + Estradiol + 3 Oxidized flavoprotein (rxn40291)
- 3 O2 + Androstenedione + 3 Reduced flavoprotein <=> 4 H2O + Formate + Estrone + 3 Oxidized flavoprotein (rxn40294)
- 2 O2 + 2 Reduced flavoprotein + 6-Deoxocastasterone <=> 3 H2O + 2 Oxidized flavoprotein + Castasterone (rxn40412)
- 3 O2 + 3 Reduced flavoprotein + 6-Deoxocastasterone <=> 4 H2O + Brassinolide + 3 Oxidized flavoprotein (rxn40424)
- 3 O2 + 3 Reduced flavoprotein + 6-Deoxotyphasterol <=> 4 H2O + 3 Oxidized flavoprotein + 7-Oxatyphasterol (rxn40425)
- 3 O2 + 3 Reduced flavoprotein + 6-Deoxoteasterone <=> 4 H2O + 3 Oxidized flavoprotein + 7-Oxateasterone (rxn40426)